OAT (Homo sapiens): relations recorded in PathBank
These relations were computed from reaction records, so a cited paper may support only one of the underlying steps.

OAT catalyses a step that follows the step catalysed by ABAT [PMID 1737786, 6819292, 7721088, 7851425, 9514741, 10407778 and 1 more]; GLS2 [PMID 1737786, 3214421, 6819292, 9514741, 10620514, 11015561]; GOT2 [PMID 754189, 1737786, 1973834, 3346220, 6819292, 6930651 and 6 more]; GPT; GPT2 [PMID 1737786, 6819292, 9514741, 11863375, 19360321]; IDH3A [PMID 9514741, 10601238, 14555658]; IDH3B [PMID 9514741, 10601238, 14555658]; IDH3G [PMID 9514741, 10601238, 14555658]; SLC25A11 [PMID 9514741, 14598172]; SLC25A12 [PMID 1737786, 6819292, 9514741, 10369257, 10642534, 11566871 and 6 more]; SLC25A22 [PMID 1737786, 6819292, 9514741, 11897791, 14598172, 15592994 and 1 more].
OAT catalyses a step that precedes the step catalysed by ABAT [PMID 1737786, 6819292, 7721088, 7851425, 9514741, 10407778 and 1 more]; DHTKD1; DLD [PMID 1542694, 1737786, 6819292, 9514741, 24495017, 25210035 and 2 more]; DLST [PMID 1542694, 1737786, 6819292, 9514741, 24495017, 25210035 and 2 more]; GOT2 [PMID 754189, 1737786, 1973834, 3346220, 6819292, 6930651 and 6 more]; GPT; GPT2 [PMID 1737786, 6819292, 9514741, 11863375, 19360321].